# Methylephedrine (BAN)
KEGG drug D08206

Properties:
  Formula: C11H17NO
  Exact mass: 179.1310
  Mol weight: 179.26

Efficacy:
  Bronchodilator, Adrenergic receptor agonist

Targets:
  ADRA1
  ADRA2
  ADRB

Pathways of the targets:
  Neuroactive ligand-receptor interaction (hsa04080)
  Adrenergic signaling in cardiomyocytes (hsa04261)
  Vascular smooth muscle contraction (hsa04270)
  Salivary secretion (hsa04970)

Class:
  Cardiovascular agent
  DG01456  Adrenergic receptor agonist

Classification:
  Risk category of Japanese OTC drugs > Designated second-class OTC drugs > Inorganic and organic chemicals > Methylephedrine
  Risk category of Japanese OTC drugs > Second-class OTC drugs > Inorganic and organic chemicals > Methylephedrine
  Drug groups > Cardiovascular agent > DG01456  Adrenergic receptor agonist > DG01229  Methylephedrine
  Target-based classification of drugs > G Protein-coupled receptors > Rhodopsin family > Adrenaline > ADRA1
  Target-based classification of drugs > G Protein-coupled receptors > Rhodopsin family > Adrenaline > ADRA2
  Target-based classification of drugs > G Protein-coupled receptors > Rhodopsin family > Adrenaline > ADRB

Comment:
  Phenethylamine derivative
  Chemical structure group: DG01229
  Product (DG01229): D02109<JP>

Cross-references:
  CAS: 552-79-4
  PubChem: 96024894
  LigandBox: D08206
  NIKKAJI: J21.604F
